MNXR198088: phosphoenolpyruvate:D-mannose-6-phosphate 1-(2-carboxy-2-oxoethyl)transferase

Reaction: alpha-D-mannose 6-phosphate (MNXM1364108) + phosphoenolpyruvate (MNXM73) + H2O (WATER) = 3-deoxy-D-glycero-beta-D-galacto-non-2-ulopyranosonate 9-phosphate (MNXM741783) + phosphate (MNXM9)
Mass and charge balanced.
EC numbers: 2.5.1.132 (3-deoxy-D-glycero-D-galacto-nononate 9-phosphate synthase)

The same reaction in each source database:
- KEGG R11439 (phosphoenolpyruvate:D-mannose-6-phosphate 1-(2-carboxy-2-oxoethyl)transferase): Phosphoenolpyruvate + D-Mannose 6-phosphate + H2O <=> 3-Deoxy-D-glycero-D-galacto-non-2-ulopyranosonate 9-phosphate + Orthophosphate
- MetaCyc RXN-9991: D-mannopyranose 6-phosphate + phosphoenolpyruvate + H2O => 3-deoxy-D-glycero-D-galacto-nononate 9-phosphate + phosphate
- ModelSEED rxn44347: H2O + Phosphoenolpyruvate + D-mannose-6-phosphate = Phosphate + 2-keto-3-deoxy-D-glycero-D-galacto-nononate-9-phosphate
